Stimulation of adult Leydig cells via the Adrenal Corticosterone, Increased Glucocorticoid
Key event 650, AOP-Wiki

Level of organisation: Molecular
Component: process glucocorticoid biosynthetic process (GO:0006704), object glucocorticoid (CHEBI:24261), action increased
Component: process cell activation (GO:0001775), action increased

Part of:
- Modulation of Adult Leydig Cell Function Subsequent to Glucocorticoid Activation (AOP 71, as molecular initiating event)